A drug

## Properties
Formula: C18H33O3. Na
Exact mass: 320.2327
Mol weight: 320.44

## Efficacy
Antineoplastic, Cell membrane modifier

This drug is Idroxioleate sodium (USAN).
KEGG drug D12995

## Classification
Anatomical Therapeutic Chemical (ATC) classification > L ANTINEOPLASTIC AND IMMUNOMODULATING AGENTS > L01 ANTINEOPLASTIC AGENTS > L01X OTHER ANTINEOPLASTIC AGENTS > L01XX Other antineoplastic agents > L01XX85 Idroxioleic acid

## Comment
ATC code: L01XX85
Chemical structure group: DG03326

## Cross-references
CAS: 1229114-68-4
PubChem: 504099511
